EC 1.7.1.16: nitrobenzene nitroreductase (BRENDA)
Synonyms: cnbA, NbzA, NfsB, Oxygen-insensitive NAD(P)H nitroreductase
KEGG pathways: Aminobenzoate degradation; Microbial metabolism in diverse environments
MetaCyc pathways: 4-nitrotoluene degradation II; nitrobenzene degradation I

Wu, J.F.; Jiang, C.Y.; Wang, B.J.; Ma, Y.F.; Liu, Z.P.; Liu, S.J. Novel partial reductive pathway for 4-chloronitrobenzene and nitrobenzene degradation in Comamonas sp. strain CNB-1 (2006), Appl. Environ. Microbiol., 72, 1759-1765.
Organisms: Comamonas sp., Comamonas sp. Ctestosteroni
Protein: cnbA (Q5XW77) [Comamonas sp., Comamonas sp. Ctestosteroni]
Substrates and products: 4-chloronitrobenzene + 2 NADPH + 2 H+ -> 4-chloro-N-hydroxyaniline + 2 NADP+ + H2O [Comamonas sp., Comamonas sp. Ctestosteroni]
Cofactors: NADPH [Comamonas sp.]
Function: physiological function (CnbA, CnbB, CnbCab, and CnbD genes encode chloronitrobenzene nitroreductase, hydroxylaminobenzene mutase, 2-aminophenol 1,6-dioxygenase, and 2-aminomuconic semialdehyde dehydrogenase, respectively. When these enzymes are coupled in vitro, they sequentially catalyze the conversions of 4-chloronitrobenzene to 2-amino-5-chloromuconic acid and nitrobenzene to 2-aminomuconic acid) [Comamonas sp.]
Cloning: expression in Escherichia coli [Comamonas sp.]
Names used: cnbA [Comamonas sp.]

Xiao, Y.; Wu, J.F.; Liu, H.; Wang, S.J.; Liu, S.J.; Zhou, N.Y. Characterization of genes involved in the initial reactions of 4-chloronitrobenzene degradation in Pseudomonas putida ZWL73 (2006), Appl. Microbiol. Biotechnol., 73, 166-171.
Organisms: Pseudomonas putida, Pseudomonas putida ZWL73
Protein: pcnbC (Q3I3W6) [Pseudomonas putida, Pseudomonas putida ZWL73]
Substrates and products: 2,4-dinitrochlorobenzene + 2 NADPH + 2 H+ -> ? + 2 NADP+ + H2O (product: recombinant protein, 43% of the activity with 4-chloronitrobenzene) [Pseudomonas putida, Pseudomonas putida ZWL73]; 2,4-dinitrotoluene + 2 NADPH + 2 H+ -> ? + 2 NADP+ + H2O (product: recombinant protein, 98% of the activity with 4-chloronitrobenzene) [Pseudomonas putida, Pseudomonas putida ZWL73]; 2-chloronitrobenzene + 2 NADPH + 2 H+ -> 2-chloro-N-hydroxyaniline + 2 NADP+ + H2O (product: recombinant protein, 17% of the activity with 4-chloronitrobenzene) [Pseudomonas putida, Pseudomonas putida ZWL73]; 3-chloronitrobenzene + 2 NADPH + 2 H+ -> 3-chloro-N-hydroxyaniline + 2 NADP+ + H2O (product: recombinant protein, 84% of the activity with 4-chloronitrobenzene) [Pseudomonas putida, Pseudomonas putida ZWL73]; 3-nitrophenol + 2 NADPH + 2 H+ -> 3-(hydroxyamino)phenol + 2 NADP+ + H2O (product: recombinant protein, 66% of the activity with 4-chloronitrobenzene) [Pseudomonas putida]; 4-chloronitrobenzene + 2 NADH + 2 H+ -> 4-chloro-N-hydroxyaniline + 2 NAD+ + H2O [Pseudomonas putida]; 4-chloronitrobenzene + 2 NADPH + 2 H+ -> 2-amino-5-chlorophenol + 2 NADP+ + H2O (product: reaction in presence of hydroxylaminobenzene mutase CnbB) [Pseudomonas putida]; 4-chloronitrobenzene + 2 NADPH + 2 H+ -> 4-chloro-N-hydroxyaniline + 2 NADP+ + H2O (product: 2.2 mol of NADPH is oxidized per mol of 4-chloronitrobenzene) [Pseudomonas putida]; nitrobenzene + 2 NADPH + 2 H+ -> N-hydroxyaniline + 2 NADP+ + H2O (product: recombinant protein, 61% of the activity with 4-chloronitrobenzene) [Pseudomonas putida, Pseudomonas putida ZWL73]
Cofactors: NADH (NADPH is preferred over NADH) [Pseudomonas putida]; NADPH (NADPH is preferred over NADH) [Pseudomonas putida]
Cloning: expression in Escherichia coli [Pseudomonas putida]
Names used: cnbA [Pseudomonas putida]

Rieble, S.; Joshi, D.K.; Gold, M.H. Aromatic nitroreductase from the basidiomycete Phanerochaete chrysosporium (1994), Biochem. Biophys. Res. Commun., 205, 298-304.
Organisms: Phanerodontia chrysosporium
Substrates and products: 1,3-dinitrobenzene + 2 NADPH + 2 H+ -> 1-amino-3-nitrobenzene + 2 NADP+ + H2O (product: about 90% 1-amino-3-nitrobenzene plus 10% 1-hydroxylamino-3-nitrobenzene); 1-hydroxylamino-3-nitrobenzene + 2 NADPH + 2 H+ -> 1-amino-3-nitrobenzene + 2 NADP+ + H2O; 1-nitroso-3-nitrobenzene + 2 NADPH + 2 H+ -> ? + 2 NADP+ + H2O (product: only the amino product can be observed); 2,4,6-trinitrotoluene + 2 NADPH + 2 H+ -> ? + 2 NADP+ + H2O (product: products are hydroxylamino- and amino-dinitrotoluene isomersd); 2,4-dichloro-1-nitrobenzene + 2 NADPH + 2 H+ -> 2,4-dichloro-N-hydroxyaniline + 2 NADP+ + H2O; 2,4-dinitrochlorobenzene + 2 NADPH + 2 H+ -> ? + 2 NADP+ + H2O; 2,4-dinitrotoluene + 2 NADPH + 2 H+ -> ? + 2 NADP+ + H2O (product: most abundant products are amino-nitrotoluene isomers, plus some hydroxylamino and diaminotoluene isomers)
Specific activity: 1900 µmol/min/mg (cosubstrate NADH, pH 7.0, 47°C); 3600 µmol/min/mg (cosubstrate NADPH, pH 7.0, 47°C)
Localisation: membrane (membrane-associated)
pH optimum: 6.5
Temperature optimum: 50 °C
Purification: membrane-associated enzyme, can be solubilized using Triton X-100

Berne, C.; Betancor, L.; Luckarift, H.R.; Spain, J.C. Application of a microfluidic reactor for screening cancer prodrug activation using silica-immobilized nitrobenzene nitroreductase (2006), Biomacromolecules, 7, 2631-2636.
Organisms: Pseudomonas oleovorans, Pseudomonas oleovorans JS45
Protein: nbzA (Q6DLR9) [Pseudomonas oleovorans, Pseudomonas oleovorans JS45]
Substrates and products: 5-(aziridin-1-yl)-2,4-dinitrobenzamide + 2 NADPH + 2 H+ -> ? + 2 NADP+ + H2O (product: enzyme activates the dinitrobenzamide cancer prodrug CB1954, i.e. 5-(aziridin-1-yl)-2,4-dinitrobenzamide) [Pseudomonas oleovorans, Pseudomonas oleovorans JS45]; nitrobenzene + 2 NADPH + 2 H+ -> N-hydroxyaniline + 2 NADP+ + H2O [Pseudomonas oleovorans, Pseudomonas oleovorans JS45]; nitrofurazone + 2 NADPH + 2 H+ -> ? + 2 NADP+ + H2O (product: enzyme activates the proantibiotic nitrofurazone) [Pseudomonas oleovorans, Pseudomonas oleovorans JS45]
KM: 0.002 mM for nitrobenzene (imobilized enzyme, 25°C, pH not specified in the publication) [Pseudomonas oleovorans]; 0.0023 mM for nitrobenzene (25°C, pH not specified in the publication) [Pseudomonas oleovorans]; 0.0117 mM for 5-(aziridin-1-yl)-2,4-dinitrobenzamide (25°C, pH not specified in the publication) [Pseudomonas oleovorans]; 0.0337 mM for 5-(aziridin-1-yl)-2,4-dinitrobenzamide (imobilized enzyme, 25°C, pH not specified in the publication) [Pseudomonas oleovorans]; 1.763 mM for nitrofurazone (25°C, pH not specified in the publication) [Pseudomonas oleovorans]; 5.123 mM for nitrofurazone (imobilized enzyme, 25°C, pH not specified in the publication) [Pseudomonas oleovorans]
Cloning: expression in Escherichia coli [Pseudomonas oleovorans]
Application: analysis (immobilization of enzyme on polyethyleneimine-mediated silica formation, enzyme activity is significantly more stable than NbzA in solution. A microfluidic microreactor is suitable for continuous operation using nitrobenzene, CB1954, and the proantibiotic nitrofurazone. The flow-through system provides a rapid and reproducible screening method for determining the NbzA-catalyzed activation of prodrugs and proantibiotics) [Pseudomonas oleovorans]
Names used: NbzA [Pseudomonas oleovorans]

Li, Z.; He, X.; Wang, Z.; Yang, R.; Shi, W.; Ma, H. In vivo imaging and detection of nitroreductase in zebrafish by a new near-infrared fluorescence off-on probe (2015), Biosens. Bioelectron., 63, 112-116.
Organisms: Danio rerio
Source tissue: yolk sac (main localization)
Application: analysis (fluorescence imaging of nitroreductase in zebrafish in vivo using a newnear-infrared fluorescence off-on probe. The probe is prepared by connecting 4-nitrobenzene as a quenching and recognizing moiety to a stable hemicyanine skeleton. The fluorescence off-on response of the probe is based on the enzyme-catalyzed reduction of the 4-nitrobenzene moiety, followed by the 1,6-rearrangement-elimination and the fluorophore release. The probe exhibits good analytical performance such as near-infrared fluorescence emission over 700 nm as well as high selectivity and sensitivity, with a detection limit of 14 ng/ml. The probe has been applied to visualize the distribution of nitroreductase in living zebrafish in vivo)

Yuan, C.; Hong, Q.; He, J.; Zhou, L. Isolation and characterization of a nitrobenzene-degrading strain N1 with multiple substrates (2013), Chin. J. Appl. Environ. Biol., 19, 1031-1034.
Organisms: Pseudomonas sp., Pseudomonas sp. N1
Protein: isolated from activated sludge of a wastewater treatment system [Pseudomonas sp., Pseudomonas sp. N1]
Substrates and products: nitrobenzene + 2 NADPH + 2 H+ -> N-phenylhydroxylamine + 2 NADP+ + H2O (product: overall reaction) [Pseudomonas sp., Pseudomonas sp. N1]
Application: degradation (the strain can use nitrobenzene as the sole carbon and nitrogen source for growth, and completely degrade 300 mg nitrobenzene per litre within 14 h, at 20-35°C and pH 7.0-9.0. Strain 1 can also degrade aniline and phenol) [Pseudomonas sp.]

Somerville, C.C.; Nishino, S.F.; Spain, J.C. Purification and characterization of nitrobenzene nitroreductase from Pseudomonas pseudoalcaligenes JS45 (1995), J. Bacteriol., 177, 3837-3842.
Organisms: Pseudomonas oleovorans, Pseudomonas oleovorans JS45
Protein: nbzA (Q6DLR9) [Pseudomonas oleovorans, Pseudomonas oleovorans JS45]
Natural substrates and products: nitrobenzene + 2 NADPH + 2 H+ -> N-hydroxyaniline + 2 NADP+ + H2O (product: N-hydroxyaniline is the only product detected) [Pseudomonas oleovorans, Pseudomonas oleovorans JS45]; nitrosobenzene + NADPH + H+ -> N-hydroxyaniline + NADP+ + H2O (product: nitrosobenzene is not detected as an intermediate of nitrobenzene reduction, but nitrosobenzene is a substrate for the enzyme) [Pseudomonas oleovorans, Pseudomonas oleovorans JS45]
Substrates and products: 1.8 mol of NADPH is oxidized per mol of nitrobenzene converted to product [Pseudomonas oleovorans, Pseudomonas oleovorans JS45]; nitrobenzene + menadione -> N-hydroxyaniline + menadiol + H2O [Pseudomonas oleovorans, Pseudomonas oleovorans JS45]
Cofactors: FMN (tightly bound flavin mononucleotide cofactor in a ratio of 2 mol of flavin per mol of protein) [Pseudomonas oleovorans]; no cofactor: NADH [Pseudomonas oleovorans]; NADPH [Pseudomonas oleovorans]
Activators (+): hydroxylamine (1 mM, 108% of initial activity) [Pseudomonas oleovorans]
Inhibitors (-): 1-Naphthylamine (1 mM, 31% residual activity) [Pseudomonas oleovorans]; CuSO4 (0.5 mM, 78% residual activity) [Pseudomonas oleovorans]; cysteine (1 mM, 87% residual activity) [Pseudomonas oleovorans]; dicumarol (0.01 mM, 40% residual activity) [Pseudomonas oleovorans]; N-ethylmaleimide (1 mM, 77% residual activity) [Pseudomonas oleovorans]; neocuproin (1 mM, 39% residual activity) [Pseudomonas oleovorans]; nitrite (1 mM, 77% residual activity) [Pseudomonas oleovorans]; p-hydroxymercuribenzoate (1 mM, 46% residual activity) [Pseudomonas oleovorans]; potassium cyanate (0.5 mM, 75% residual activity) [Pseudomonas oleovorans]; salicyl hydroxamate (1 mM, 6% residual activity) [Pseudomonas oleovorans]; Sodium azide (1 mM, 35% residual activity) [Pseudomonas oleovorans]
KM: 0.005 mM for nitrobenzene (temperature not specified in the publication, pH 8.0) [Pseudomonas oleovorans]; 0.009 mM for menadione (temperature not specified in the publication, pH 8.0) [Pseudomonas oleovorans]; 0.183 mM for NADPH (temperature not specified in the publication, pH 8.0) [Pseudomonas oleovorans]
Specific activity: 245 µmol/min/mg (temperature not specified in the publication, pH 8.0) [Pseudomonas oleovorans]
Subunits: monomer (1 * 33000, SDS-PAGE) [Pseudomonas oleovorans]
Molecular weight: 30000 Da (gel fitration) [Pseudomonas oleovorans]; 33000 Da (1 * 33000, SDS-PAGE) [Pseudomonas oleovorans]

Ho, E.; Kahng, H.; Oh, K. Characterization of nitroreductase purified from TNT-degrading bacterium, Pseudomonas sp. HK-6 (2004), Korean J. Microbiol. Biotechnol., 32, 230-237.
Organisms: Pseudomonas sp. HK-6
Substrates and products: enzyme additionally catalyzes reduction of 2,4,6-trinitrotoluene; nitrobenzene + 2 NADPH + 2 H+ -> N-phenylhydroxylamine + 2 NADP+ + H2O
Inhibitors (-): 2-mercaptoethanol; Ag+ (about 70% inhibition); Cu2+ (about 70% inhibition); Hg2+ (about 70% inhibition); not inhibitory: Fe2+
Specific activity: 5.01 µmol/min/mg (pH 7.0, 30°C)
Subunits: x * 27000, SDS-PAGE
Molecular weight: 27000 Da (x * 27000, SDS-PAGE)
pH optimum: 7
Temperature optimum: 30 °C

Yang, Y.; Lin, J.; Wei, D. Heterologous overexpression and biochemical characterization of a nitroreductase from Gluconobacter oxydans 621H (2016), Mol. Biotechnol., 58, 428-440.
Organisms: Gluconobacter oxydans, Gluconobacter oxydans 621H
Protein: GOX0834 (Q5FSN8) [Gluconobacter oxydans, Gluconobacter oxydans 621H]
Substrates and products: (2E)-2-[(5-nitrofuran-2-yl)methylidene]hydrazine-1-carboxamide + 2 NADPH + 2 H+ -> (2E)-2-[[5-(hydroxyamino)furan-2-yl]methylidene]hydrazine-1-carboxamide + 2 NADP+ (i.e. anti-infective furacilin) [Gluconobacter oxydans, Gluconobacter oxydans 621H]; 1,3-dinitrobenzene + 2 NADPH + 2 H+ -> ? + 2 NADP+ [Gluconobacter oxydans, Gluconobacter oxydans 621H]; 2-chloronitrobenzene + 2 NADPH + 2 H+ -> 2-chloro-N-hydroxyaniline + 2 NADP+ + H2O [Gluconobacter oxydans, Gluconobacter oxydans 621H]; 3-nitrotoluene + 2 NADPH + 2 H+ -> N-hydroxy-3-methylaniline + 2 NADP+ + H2O [Gluconobacter oxydans, Gluconobacter oxydans 621H]; 4-chloronitrobenzene + 2 NADPH + 2 H+ -> 4-chloro-N-hydroxyaniline + 2 NADP+ + H2O [Gluconobacter oxydans]; 4-nitrotoluene + 2 NADPH + 2 H+ -> N-hydroxy-4-methylaniline + 2 NADP+ + H2O [Gluconobacter oxydans]; 5-(aziridin-1-yl)-2,4-dinitrobenzamide + 2 NADPH + 2 H+ -> ? + 2 NADP+ (product: enzyme activates the dinitrobenzamide cancer prodrug CB1954, i.e. 5-(aziridin-1-yl)-2,4-dinitrobenzamide) [Gluconobacter oxydans]; nitrobenzene + 2 NADPH + 2 H+ -> N-hydroxyaniline + 2 NADP+ + H2O [Gluconobacter oxydans, Gluconobacter oxydans 621H]
Cofactors: NADPH [Gluconobacter oxydans]
Inhibitors (-): Cd2+ (1 mM, no residual activity) [Gluconobacter oxydans]; glutathione (1 mM, 41% residual activity) [Gluconobacter oxydans]; menadione (1 mM, 61% residual activity) [Gluconobacter oxydans]; Sodium azide (1 mM, 52% residual activity) [Gluconobacter oxydans]; Triton X-100 (1% w/v, 84% residual activity) [Gluconobacter oxydans]; Tween 20 (1% w/v, 64% residual activity) [Gluconobacter oxydans]; ZnSO4 (1 mM, no residual activity) [Gluconobacter oxydans]
KM: 0.016 mM for (2E)-2-[(5-nitrofuran-2-yl)methylidene]hydrazine-1-carboxamide (pH 8.0, 37°C) [Gluconobacter oxydans]; 0.054 mM for 5-(aziridin-1-yl)-2,4-dinitrobenzamide (pH 8.0, 37°C) [Gluconobacter oxydans]; 0.128 mM for 1,3-dinitrobenzene (pH 8.0, 37°C) [Gluconobacter oxydans]; 0.153 mM for NADPH (pH 8.0, 37°C) [Gluconobacter oxydans]; 0.264 mM for 3-nitrotoluene (pH 8.0, 37°C) [Gluconobacter oxydans]; 0.282 mM for 4-nitrotoluene (pH 8.0, 37°C) [Gluconobacter oxydans]; 0.309 mM for 4-chloronitrobenzene (pH 8.0, 37°C) [Gluconobacter oxydans]; 0.468 mM for 2-chloronitrobenzene (pH 8.0, 37°C) [Gluconobacter oxydans]; 0.545 mM for nitrobenzene (pH 8.0, 37°C) [Gluconobacter oxydans]
kcat: 0.1 s-1 for (2E)-2-[(5-nitrofuran-2-yl)methylidene]hydrazine-1-carboxamide (pH 8.0, 37°C) [Gluconobacter oxydans]; 0.12 s-1 for 4-chloronitrobenzene (pH 8.0, 37°C) [Gluconobacter oxydans]; 0.13 s-1 for 4-nitrotoluene (pH 8.0, 37°C) [Gluconobacter oxydans]; 0.15 s-1 for 2-chloronitrobenzene (pH 8.0, 37°C) [Gluconobacter oxydans]; 0.18 s-1 for nitrobenzene (pH 8.0, 37°C) [Gluconobacter oxydans]; 0.18 s-1 for 3-nitrotoluene (pH 8.0, 37°C) [Gluconobacter oxydans]; 0.24 s-1 for 1,3-dinitrobenzene (pH 8.0, 37°C) [Gluconobacter oxydans]; 1.05 s-1 for NADPH (pH 8.0, 37°C) [Gluconobacter oxydans]; 1.06 s-1 for 5-(aziridin-1-yl)-2,4-dinitrobenzamide (pH 8.0, 37°C) [Gluconobacter oxydans]
kcat/KM: 0.32 mM-1 s-1 for 2-chloronitrobenzene (pH 8.0, 37°C) [Gluconobacter oxydans]; 0.33 mM-1 s-1 for nitrobenzene (pH 8.0, 37°C) [Gluconobacter oxydans]; 0.39 mM-1 s-1 for 4-chloronitrobenzene (pH 8.0, 37°C) [Gluconobacter oxydans]; 0.46 mM-1 s-1 for 4-nitrotoluene (pH 8.0, 37°C) [Gluconobacter oxydans]; 0.7 mM-1 s-1 for 3-nitrotoluene (pH 8.0, 37°C) [Gluconobacter oxydans]; 1.9 mM-1 s-1 for 1,3-dinitrobenzene (pH 8.0, 37°C) [Gluconobacter oxydans]; 6.9 mM-1 s-1 for NADPH (pH 8.0, 37°C) [Gluconobacter oxydans]; 20 mM-1 s-1 for 5-(aziridin-1-yl)-2,4-dinitrobenzamide (pH 8.0, 37°C) [Gluconobacter oxydans]; 60 mM-1 s-1 for (2E)-2-[(5-nitrofuran-2-yl)methylidene]hydrazine-1-carboxamide (pH 8.0, 37°C) [Gluconobacter oxydans]
Specific activity: 11000 µmol/min/mg (substrate nitrobenzene, pH 8.0, 37°C) [Gluconobacter oxydans]

Yanto, Y.; Hall, M.; Bommarius, A.S. Nitroreductase from Salmonella typhimurium: characterization and catalytic activity (2010), Org. Biomol. Chem., 8, 1826-1832.
Organisms: Salmonella enterica subsp. enterica serovar Typhimurium
Protein: nfsB (P15888)
Substrates and products: enzyme shows broad substrate acceptance for various nitro compounds such as 1-nitrocyclohexene and aliphatic nitroalkenes (alkene reductase activity), as well as nitrobenzene (nitroreductase activity), with substrate conversion efficiency of >95%; nitrobenzene + 2 NADPH + 2 H+ -> aniline + 2 NADP+ + H2O (product: reduction of nitrobenzene to aniline occurs through the formation of nitrosobenzene and phenylhydroxylamine as intermediates. More than 99% overall conversion); nitrofurazone + 2 NADPH + 2 H+ -> ? + 2 NADP+ + H2O
Specific activity: 8.1 µmol/min/mg (substrate nitrofurazone, pH 7.2, 20°C); 13.6 µmol/min/mg (substrate nitrofurazone, pH 7.5, 45°C)
pH optimum: 7.2
pH range: 8 (considerable loss of activity above)
Thermal stability: 37 °C (half-life 365 h); 45 °C (half-life 17.9 h); 50 °C (half-life 2.3 h)
Names used: Oxygen-insensitive NAD(P)H nitroreductase

Isayev, O.; Crespo-Hernandez, C.E.; Gorb, L.; Hill, F.C.; Leszczynski, J. In silico structure-function analysis of E. cloacae nitroreductase (2012), Proteins, 80, 2728-2741.
Organisms: Enterobacter cloacae
Protein: nfsB (Q01234)
Cofactors: FMN
Crystal structure: molecular dynamics simulation of free enzyme in oxidized form, fully reduced enzyme with benzoate inhibitor and fully reduced enzyme with nitrobenzene. The complexed nitroreductase becomes more flexible overall upon complexation, particularly helix H6, in the vicinity of the binding site. Five regions which are highly conserved within the flavin mononucleotide (FMN) binding site are identified
Names used: NfsB

Wang, Y.; Hou, Y.; Wang, Y.; Zheng, L.; Wang, Q. A novel cold-adapted nitroreductase from Psychrobacter sp. ANT206 Heterologous expression, characterization and nitrobenzene reduction capacity (2019), Enzyme Microb. Technol., 131, 109434 .
Organisms: Psychrobacter sp. ANT206
Natural substrates and products: nitrobenzene + 3 NADPH + 3 H+ -> aniline + 3 NADP+ + 2 H2O
Substrates and products: 2-chloro-6-nitrotoluene + 3 NADPH + 3 H+ -> 3-chloro-2-methylaniline + 3 NADP+ + 2 H2O; 2-nitrotoluene + 3 NADPH + 3 H+ -> 2-toluidine + 3 NADP+ + 2 H2O; 3-bromo-4-nitrotoluene + 3 NADPH + 3 H+ -> 2-bromo-4-methylaniline + 3 NADP+ + 2 H2O; 4-nitrochlorobenzene + 3 NADPH + 3 H+ -> 4-chloroaniline + 3 NADP+ + 2 H2O; 4-nitrophenol + 3 NADPH + 3 H+ -> 4-aminophenol + 3 NADP+ + 2 H2O; nitrobenzene + 3 NADH + 3 H+ -> aniline + 3 NAD+ + 2 H2O (30% activity compared to 3 NADPH); nitrobenzene + 3 NADPH + 3 H+ -> aniline + 3 NADP+ + 2 H2O (100% activity with 3 NADPH); nitrobenzene + FMN -> aniline + ? (80% activity compared to 3 NADPH)
Cofactors: FMN; NADH; NADPH (best cofactor)
Metals and ions: Mn2+ (161.7% activity at 10 mM)
Activators (+): dithiothreitol (146.27% activity at 10 mM); GSH (118.3% activity at 10 mM); NaCl (the enzyme exhibits the highest activity (136.4%) at 1.0M NaCl); PEG 20000 (113.3% activity at 5 mM); Tween 20 (120.5% activity at 0.2% (v/v))
Inhibitors (-): 2-mercaptoethanol (73.3% residual activity at 0.2% (v/v)); Cu2+ (35% residual activity at 10 mM); EDTA (56.7% residual activity at 10 mM); Fe2+ (78.9% residual activity at 10 mM); Fe3+ (40% residual activity at 10 mM); Ni2+ (46.7% residual activity at 10 mM); SDS (16.7% residual activity at 10 mM); Thiourea (35.7% residual activity at 10 mM); Triton X-100 (39.6% residual activity at 0.2% (v/v)); Urea (42.8% residual activity at 10 mM); Zn2+ (49.8% residual activity at 10 mM)
KM: 0.00182 mM for nitrobenzene (at pH 7.0 and 25°C); 0.00202 mM for 4-nitrophenol (at pH 7.0 and 25°C); 0.0043 mM for 4-nitrochlorobenzene (at pH 7.0 and 25°C); 0.00513 mM for 2-nitrotoluene (at pH 7.0 and 25°C); 0.00567 mM for 2-chloro-6-nitrotoluene (at pH 7.0 and 25°C); 0.00592 mM for 3-bromo-4-nitrotoluene (at pH 7.0 and 25°C)
kcat: 64.25 s-1 for 3-bromo-4-nitrotoluene (at pH 7.0 and 25°C); 66.82 s-1 for 2-chloro-6-nitrotoluene (at pH 7.0 and 25°C); 70.45 s-1 for 2-nitrotoluene (at pH 7.0 and 25°C); 87.14 s-1 for 4-nitrochlorobenzene (at pH 7.0 and 25°C); 223.59 s-1 for 4-nitrophenol (at pH 7.0 and 25°C); 256.54 s-1 for nitrobenzene (at pH 7.0 and 25°C)
kcat/KM: 10850 mM-1 s-1 for 3-bromo-4-nitrotoluene (at pH 7.0 and 25°C); 11780 mM-1 s-1 for 2-chloro-6-nitrotoluene (at pH 7.0 and 25°C); 13730 mM-1 s-1 for 2-nitrotoluene (at pH 7.0 and 25°C); 20270 mM-1 s-1 for 4-nitrochlorobenzene (at pH 7.0 and 25°C); 110400 mM-1 s-1 for 4-nitrophenol (at pH 7.0 and 25°C); 140960 mM-1 s-1 for nitrobenzene (at pH 7.0 and 25°C)
Specific activity: 51.59 µmol/min/mg (purified enzyme, at pH 7.0 and 25°C)
Subunits: x * 28830, calculated from amino acid sequence
pH optimum: 7
pH range: 5-9 (more than 56% activity between pH 4.0 and 8.0)
Temperature optimum: 25 °C
Temperature range: 40 °C (the enzyme maintains 46.9% of the optimum activity at 0°C and show more than 50% activity between 10 and 45°C)
pI: 6.9 (calculated from amino acid sequence)
pH stability: 4-9 (the enzyme retains good stability at pH 4.0-9.0 after the incubation at 25°C for 30 min)
Thermal stability: 30-50 °C (the enzyme is very stable at 30°C, and the enzyme activity sharply reduces as the temperature increases. The half-life of the enzyme is 40 min at 50°C, approximately)
Stability: the enzyme maintains more than 60% of its initial activity after incubation at 3.5 M NaCl
Cloning: expressed in Escherichia coli BL21 cells
Purification: Ni-NTA column chromatography
Names used: NTR

Wang, Y.; Hou, Y.; Wang, Q.; Wang, Y. The elucidation of the biodegradation of nitrobenzene and p-nitrophenol of nitroreductase from Antarctic psychrophile Psychrobacter sp. ANT206 under low temperature (2021), J. Hazard. Mater., 413, 125377 .
Organisms: Psychrobacter sp. ANT206
Substrates and products: 4-nitrophenol + 3 NADPH + 3 H+ -> 4-aminophenol + 3 NADP+ + 2 H2O (the enzyme can degrade 4-nitrophenol in low temperature environment); nitrobenzene + 3 NADPH + 3 H+ -> aniline + 3 NADP+ + 2 H2O (the enzyme can degrade 4-nitrophenol in low temperature environment)
Cofactors: NADPH
Names used: NTR

Gao, J.; Yin, X.; Li, M.; Chen, J.A.; Tan, J.; Zhao, Z.; Gu, X. Rational design of fluorescent probes for targeted in vivo nitroreductase visualization (2020), Org. Biomol. Chem., 18, 4744-4747 .
Organisms: Geobacter metallireducens, Geobacter metallireducens DSM 7210
Protein: Gmet_2835 (Q39RS1) [Geobacter metallireducens, Geobacter metallireducens DSM 7210]
Substrates and products: [2-[(4-ethyl-3,5-dimethyl-2H-pyrrol-2-ylidene-?N)(phenyl)methyl]-5-[(2-nitrophenyl)sulfanyl]-1H-pyrrolato-kappaN](difluorido)boron + 2 NADH + 2 H+ -> [2-([5-[(4-ethyl-3,5-dimethyl-2H-pyrrol-2-ylidene-?N)(phenyl)methyl]-1H-pyrrol-2-yl-kappaN]sulfanyl)anilinato](difluorido)boron + 2 NAD+ + H2O [Geobacter metallireducens, Geobacter metallireducens DSM 7210]; [2-[(4-ethyl-3,5-dimethyl-2H-pyrrol-2-ylidene-?N)(phenyl)methyl]-5-[(3-nitrophenyl)sulfanyl]-1H-pyrrolato-kappaN](difluorido)boron + 2 NADH + 2 H+ -> ? [Geobacter metallireducens, Geobacter metallireducens DSM 7210]; [2-[(4-ethyl-3,5-dimethyl-2H-pyrrol-2-ylidene-?N)(phenyl)methyl]-5-[(4-nitrophenyl)sulfanyl]-1H-pyrrolatokappa?N](difluorido)boron + 2 NADH + 2 H+ -> ? [Geobacter metallireducens, Geobacter metallireducens DSM 7210]
Inhibitors (-): dicoumarol [Geobacter metallireducens]
Names used: NTR [Geobacter metallireducens]